UDP-N-acetyl-alpha-D-glucosamine biosynthesis in Campylobacter jejuni subsp. jejuni serotype O:23/36 (strain 81-176)

Class: Nucleotide-sugar biosynthesis

Sub-pathway: N-acetyl-alpha-D-glucosamine 1-phosphate from alpha-D-glucosamine 6-phosphate (route II)
Step 2 of 2: Bifunctional protein GlmU, gene glmU (CJJ81176_0838), UniProt A1VZG5, EC 2.7.7.23, 2.3.1.157
  alpha-D-glucosamine 1-phosphate + acetyl-CoA = N-acetyl-alpha-D-glucosamine 1-phosphate + CoA + H(+) [RHEA:13725]
  N-acetyl-alpha-D-glucosamine 1-phosphate + UTP + H(+) = UDP-N-acetyl-alpha-D-glucosamine + diphosphate [RHEA:13509]
  Cofactors: Mg(2+)
  Location: Cytoplasm
  Evidence for the pathway: by sequence model

Sub-pathway: UDP-N-acetyl-alpha-D-glucosamine from N-acetyl-alpha-D-glucosamine 1-phosphate
Step 1 of 1: Bifunctional protein GlmU, gene glmU (CJJ81176_0838), UniProt A1VZG5, EC 2.7.7.23, 2.3.1.157
  alpha-D-glucosamine 1-phosphate + acetyl-CoA = N-acetyl-alpha-D-glucosamine 1-phosphate + CoA + H(+) [RHEA:13725]
  N-acetyl-alpha-D-glucosamine 1-phosphate + UTP + H(+) = UDP-N-acetyl-alpha-D-glucosamine + diphosphate [RHEA:13509]
  Cofactors: Mg(2+)
  Location: Cytoplasm
  Function: Catalyzes the last two sequential reactions in the de novo biosynthetic pathway for UDP-N-acetylglucosamine (UDP-GlcNAc). The C-terminal domain catalyzes the transfer of acetyl group from acetyl coenzyme A to glucosamine-1-phosphate (GlcN-1-P) to produce N-acetylglucosamine-1-phosphate (GlcNAc-1-P), which is converted into UDP-GlcNAc by the transfer of uridine 5-monophosphate (from uridine 5-triphosphate), a reaction catalyzed by the N-terminal domain.
  Evidence for the pathway: by sequence model
